MNXR111131: R07510

Reaction: 15-cis-phytoene = 9,9'-di-cis-zeta-carotene
Not balanced or not checked.
Compounds:
- 15-cis-phytoene (MNXM1370262; chebi:27787), C40H64, charge 0, SMILES CC(C)=CCC/C(C)=C/CC/C(C)=C/CC/C(C)=C/C=C\C=C(/C)CC/C=C(\C)CC/C=C(\C)CCC=C(C)C
- 9,9'-di-cis-zeta-carotene (MNXM2796; chebi:48716), C40H60, charge 0, SMILES CC(C)=CCC/C(C)=C/CC/C(C)=C\C=C\C(C)=C\C=C\C=C(C)\C=C\C=C(\C)CC/C=C(\C)CCC=C(C)C
EC numbers: 1.14.99.-

The same reaction in each source database:
- KEGG R07510: 15-cis-Phytoene <=> 9,9'-dicis-zeta-Carotene
- ModelSEED rxn15681 (R07510): 15-cis-Phytoene = 4 H+ + 9,9'-Di-cis-zeta-carotene
- ModelSEED rxn32292 (rxn950_p): 15-cis-Phytoene = 4 H+ + 9,9'-Di-cis-zeta-carotene
